# cinchoninone:NADPH oxidoreductase (epimerizing)
KEGG reaction R08561

## Equation
Cinchoninone + NADPH + H+ <=> Cinchonidine + NADP+

## Compounds
  NADPH (C00005, C21H30N7O17P3)
  NADP+ (C00006, C21H29N7O17P3)
  H+ (C00080, H)
  Cinchonidine (C11379, C19H22N2O)
  Cinchoninone (C16726, C19H20N2O)

## Substrate-product pairs
  NADPH / NADP+ (RC00001)
  Cinchonidine / Cinchoninone (RC02221)

## Pathways
  Biosynthesis of various alkaloids (map00996)

## Comment
  Cinchoninone:NADPH oxidoreductase I also catalyses R08492 (favoring R08561)
  Cinchoninone:NADPH oxidoreductase II also catalyses R08492, R08494 and R08562 (favoring R08562)
